# Gamma-aminobutyric acid receptor subunit delta (gene GABRD, UniProt P22933, HMDBP12642); also called GABA(A) receptor subunit delta

Organism: Mus musculus
Specific function: GABA, the major inhibitory neurotransmitter in the vertebrate brain, mediates neuronal inhibition by binding to the GABA/benzodiazepine receptor and opening an integral chloride channel.
Domains: Neur_chan_LBD (PF02931), Neur_chan_memb (PF02932)

## Associated metabolites
Benzodiazepine

## Pathways
GABAergic synapse (map04727); Morphine addiction (map05032); Neuroactive ligand-receptor interaction (map04080); Nicotine addiction (map05033); Retrograde endocannabinoid signaling (map04723)

## Gene Ontology
Biological process: chloride transmembrane transport; nervous system process; synaptic transmission; regulation of membrane potential; signal transduction; ion transmembrane transport
Cellular component: integral component of postsynaptic membrane; GABA-ergic synapse; GABA-A receptor complex; glutamatergic synapse; chloride channel complex; synapse; neuron projection; neuronal cell body; dendrite; integral to plasma membrane; axon
Molecular function: transmitter-gated ion channel activity involved in regulation of postsynaptic membrane potential; neurotransmitter receptor activity; GABA-A receptor activity; chloride channel activity

## References
PMID 2176788, PMID 1324097